# EP2 receptor
Class: G protein-coupled receptor
Family: Prostanoid receptors
Genes: human PTGER2; mouse Ptger2; rat Ptger2

Ligands:
1. Endogenous: PGE1 (agonist, full agonist; pKi 8.0; rat; PMID 9537820)
2. Endogenous: PGE1 (agonist, full agonist; pKi 8.0; mouse; PMID 9313928)
3. Endogenous: PGE2 (agonist, full agonist; pKi 7.4-7.9; mouse; PMID 9313928, 10746663, 14607240)
4. Endogenous: PGE2 (agonist, full agonist; pKi 8.2; rat; PMID 9537820)
5. Endogenous: PGE2 (agonist, full agonist; pKi 7.5-8.3; human; PMID 16604093, 10634944, 10462542)
6. Endogenous: PGD2 (agonist, full agonist; pKi 5.3; rat; PMID 9537820)
7. Endogenous: PGD2 (agonist, full agonist; pKi 5.0; human; PMID 10462542)
8. Endogenous: PGF2α (agonist, full agonist; pKi 5.2-6.0; human; PMID 10634944, 10462542)
9. Endogenous: PGF2α (agonist, full agonist; pKi 5.6; rat; PMID 9537820)
10. Approved drug: PGE1 (agonist, full agonist; pKi 8.0; human; PMID 8163486)
11. Approved drug: iloprost (agonist, full agonist; pKi 5.9; rat; PMID 9537820)
12. Approved drug: iloprost (agonist, full agonist; pKi 5.8; mouse; PMID 9313928)
13. Approved drug: iloprost (agonist, full agonist; pKi 5.7; human; PMID 10634944)
14. Approved drug: misoprostol (methyl ester) (agonist, full agonist; pKi 5.0; human; PMID 10634944)
15. Approved drug: omidenepag (agonist, selective; pKi 8.4; human; PMID 29332128)
16. Approved drug: treprostinil (agonist, full agonist; pKi 8.4; human; PMID 22480736, 25542069)
17. 11-deoxy-PGE1 (agonist, full agonist; pKi 7.5; rat; PMID 9537820)
18. 11-deoxy-PGE1 (agonist, full agonist; pKi 7.3; mouse; PMID 9313928)
19. 16,16-dimethyl-PGE2 (agonist, full agonist; pKi 7.8; mouse; PMID 9313928)
20. 17-phenyl-ω-trinor-PGE2 (agonist, full agonist; pKi 6.1; rat; PMID 9537820)
21. 19(R)-OH-PGE2 (agonist, full agonist; pKi 5.9; human; PMID 8078484)
22. 19(R)-OH-PGE2 (agonist, full agonist; pKi 6.8; rat; PMID 9537820)
23. AH13205 (agonist, full agonist; pKi 6.6; mouse; PMID 9313928)
24. AH13205 (agonist, full agonist; pKi 6.0; human; PMID 10462542)
25. MB-28767 (agonist, full agonist; pKi 5.9; rat; PMID 9537820)
26. MB-28767 (agonist, full agonist; pKi 5.3-6.0; human; PMID 10634944, 10462542)
27. MRE-269 (agonist; pKi 5.2; human; PMID 17545310)
28. ONO-AE-248 (agonist, full agonist; pKi 5.4; mouse; PMID 10746663)
29. ONO-AE1-259 (agonist, full agonist, selective; pKi 8.5; mouse; PMID 10746663)
30. ONO-AE1-329 (agonist, full agonist; pKi 5.7; mouse; PMID 10746663)
31. PGN-9856 (agonist; pKi 8.3; human; PMID 30341781)
32. U46619 (agonist, full agonist; pKi 4.9; human; PMID 10634944)
33. U46619 (agonist, full agonist; pKi 5.1; rat; PMID 9537820)
34. [3H]PGE2 (agonist, full agonist; pKd 7.7; mouse; PMID 14699136)
35. [3H]PGE2 (agonist, full agonist; pKd 7.8-8.3; rat; PMID 9537820, 9440134)
36. [3H]PGE2 (agonist, full agonist; pKd 7.7-7.9; human; PMID 16604093, 10634944)
37. butaprost (free acid form) (agonist, full agonist; pKi 7.2; rat; PMID 9537820)
38. butaprost (free acid form) (agonist, full agonist, selective; pKi 5.9-7.0; human; PMID 10634944, 10462542)
39. carbacyclin (agonist, full agonist; pKi 5.8; mouse; PMID 9313928)
40. carbacyclin (agonist, full agonist; pKi 6.0; human; PMID 10634944)
41. cicaprost (agonist, full agonist; pKi 5.9; mouse; PMID 9313928)
42. evatanepag (agonist, full agonist; pIC50 7.3; rat; PMID 19250823)
43. evatanepag (agonist, full agonist; pEC50 9.5; rat; PMID 19250823)
44. isocarbacyclin (agonist, full agonist; pKi 6.0; mouse; PMID 9313928)
45. misoprostol (free acid form) (agonist, full agonist; pKi 7.5; human; PMID 10634944)
46. rivenprost (agonist, full agonist; pKi 6.2; mouse; PMID 11917107)
47. taprenepag (agonist, full agonist; pIC50 8.3; rat; PMID 21376717)
48. taprenepag (agonist, full agonist; pIC50 8.0; human; PMID 21376717)
49. compound 1 [PMID: 20080612] (allosteric modulator, positive; human; PMID 20080612)
50. AH6809 (antagonist; pKi 6.5; mouse; PMID 9313928)
51. AH6809 (antagonist; pKi 5.9; human; PMID 10634944)
52. AH6809 (antagonist; pKi 6.3; rat; PMID 9537820)
53. PF-04418948 (antagonist; pKB 8.3; mouse; PMID 22747912)
54. PF-04418948 (antagonist, selective; pKB 8.3; human; PF-04418948 has weaker affinity at the EP2-receptor in guinea-pigs; PMID 21595651, 22747912)
55. PF-04852946 (antagonist, selective; pKB 8.4-8.5; human; PMID 23786281)
56. TG11-77 (antagonist, selective; pKB 8.0; human; PMID 31904232)
57. TG4-155 (antagonist, selective; pKB 8.6; human; TG4-155 also has affinity for the human DP1 receptor (pKb = 7.8); PMID 22323596)
58. TG6-129 (antagonist, selective; pKB 8.1; human; PMID 23914286)
59. TG7-171 (antagonist, selective; pKB 8.6; human; PMID 24937185)
60. TG8-260 (antagonist, selective; pKB 7.9; human; PMID 35187419, 36654746)

Rank order of potency: PGE2 = PGE1 > PGF2α, PGI2 > PGD2, thromboxane A2 (Human)
Rank order of potency: PGE2 = PGE1 > PGF2α, PGI2 > PGD2, thromboxane A2 (Mouse)
Rank order of potency: PGE2 = PGE1 > PGF2α, PGI2 > PGD2, thromboxane A2 (None)
Rank order of potency: PGE2 = PGE1 > PGF2α, PGI2 > PGD2, thromboxane A2 (Rat)